p38 MAPK signaling pathway
Source: NCI Pathway Interaction Database, through Pathway Commons. Organism: Homo sapiens.
These relations were computed from reaction records, so a cited paper may support only one of the underlying steps.

Binary relations derived from the pathway's reactions:
- Ca ++ affects CALM1 [PMID 9852580, 15381065, 15628869]; CALM2, CALM3 [PMID 9852580]; CAMK2B, MAP3K5; MAP2K3 [PMID 8663074, 8974401, 9639556, 9712898, 9786855, 11704645 and 3 more]; MAP2K6 [PMID 8663074, 8974401, 9362518, 9564042, 9639556, 9774977 and 13 more].
- GTP affects MAP2K3 [PMID 8663074, 8974401, 9639556, 9712898, 9786855, 11704645 and 3 more].
- ATM changes the state of TAOK2 [PMID 10848581, 17396146].
- MAPK11 changes the state of MAP3K7, TAB1, TAB2 [PMID 8638164, 11460167, 14592977].
- MAPK14 changes the state of MAP3K7, TAB2 [PMID 8638164, 11460167, 14592977]; TAB1 [PMID 8638164, 11460167, 14592977, 15590691, 16845370, 18021073 and 7 more].
- TAB2 changes the state of TRAF6 [PMID 15836773].
- TRAF6 changes the state of MAP3K7 [PMID 8638164, 10702308, 10838074, 11323434, 11460167, 12217523 and 11 more]; TAB1 [PMID 8638164, 11460167, 14592977]; TAB2 [PMID 8638164, 11460167, 14592977, 14633987].
- ATM controls phosphorylation of TAOK1 [PMID 10848581, 17396146]; TAOK3 [PMID 10848581, 17396146, 17478428].
- Each of CALM1, CALM2, CALM3, CAMK2B, TAOK1, TAOK2, TAOK3, TRAF2 controls phosphorylation of MAP2K3 [PMID 8663074, 8974401, 9639556, 9712898, 9786855, 11704645 and 3 more]; MAP2K6 [PMID 8663074, 8974401, 9362518, 9564042, 9639556, 9774977 and 13 more].
- Each of GADD45A, MAP3K4, MAP3K6 controls phosphorylation of MAP2K6 [PMID 8663074, 8974401, 9362518, 9564042, 9639556, 9774977 and 13 more].
- Each of GADD45B, GADD45G controls phosphorylation of MAP2K6 [PMID 7592586, 8663074, 8974401, 9362518, 9564042, 9639556 and 23 more].
- MAP3K5 controls phosphorylation of MAP2K3 [PMID 8533096, 8622669, 8663074, 8974401, 9003778, 9162092 and 38 more]; MAP2K6 [PMID 8533096, 8622669, 8663074, 8974401, 9362518, 9564042 and 41 more].
- MAP3K7 controls phosphorylation of MAP2K3 [PMID 8533096, 8622669, 8663074, 8974401, 9639556, 9712898 and 14 more]; MAP2K6 [PMID 8533096, 8622669, 8663074, 8974401, 9362518, 9564042 and 29 more].
- Each of TAB1, TAB2 controls phosphorylation of MAP2K3 [PMID 8533096, 8622669, 8663074, 8974401, 9639556, 9712898 and 8 more]; MAP2K6 [PMID 8533096, 8622669, 8663074, 8974401, 9362518, 9564042 and 21 more].
- TRAF6 controls phosphorylation of MAP2K3 [PMID 8533096, 8622669, 8663074, 8974401, 9639556, 9712898 and 8 more]; MAP2K6 [PMID 8533096, 8622669, 8663074, 8974401, 9362518, 9564042 and 18 more].
- Found in complexes with one another: CALM1, CAMK2B, MAP3K5.
- Found in complexes with one another: CALM2, CAMK2B, MAP3K5.
- Found in complexes with one another: CALM3, CAMK2B, MAP3K5.
- Found in complexes with one another: MAP3K5, MAP3K6.
- Found in complexes with one another: MAP3K5, TRAF2 [PMID 16537970].
- Found in complexes with one another: MAP3K5, TRAF6.
- Found in complexes with one another: MAP3K5, TXN.
- Found in complexes with one another: CCM2, MAP2K3, MAP3K3, RAC1 [PMID 16037064].
- Found in complexes with one another: GADD45A, MAP3K4.
- Found in complexes with one another: GADD45B, MAP3K4.
- Found in complexes with one another: GADD45G, MAP3K4.
- Found in complexes with one another: MAP3K7, TAB1 [PMID 11460167, 12242293, 12620219, 14687659, 14743216, 15733830 and 2 more].
- Found in complexes with one another: MAP3K7, TAB2 [PMID 11460167, 12242293, 12620219, 14743216, 17098202, 20005846].

Genes (27): ATM, CALM1, CALM2, CALM3, CAMK2B, CCM2, GADD45A, GADD45B, GADD45G, MAP2K3, MAP2K6, MAP3K3, MAP3K4, MAP3K5, MAP3K6, MAP3K7, MAPK11, MAPK14, RAC1, TAB1, TAB2, TAOK1, TAOK2, TAOK3, TRAF2, TRAF6, TXN
Small molecules (2): Ca ++; GTP